ginsenoside Rk1
Mus musculus, Comparative Toxicogenomics Database, MeSH C472077

Ginsenoside Rk1 results in increased expression of protein:
- Akt1 (PMID 32535096)

Ginsenoside Rk1 results in increased phosphorylation of protein:
- Gsk3b (PMID 32535096)

Interactions in context:
- [Xiao-Ke-An results in increased abundance of ginsenoside Rk1] which results in decreased activity of DPP4 protein (PMID 32535096)

Effects on cell and tissue processes:
- [ginsenoside Rk1 results in decreased fat cell differentiation] which results in decreased lipid droplet formation, in 3T3-L1 Cells (PMID 32535096)
- [ginsenoside Rk1 affects glycolipid metabolic process] which results in decreased abundance of Cholesterol, in 3T3-L1 Cells (PMID 32535096)
- [ginsenoside Rk1 affects glycolipid metabolic process] which results in decreased abundance of Triglycerides, in 3T3-L1 Cells (PMID 32535096)
